Reaction: (+)-epigallocatechin + 2 NADP(+) = delphinidin + 3 H(+) + 2 NADPH
Mass and charge balanced.

The same reaction in each source database:
- MetaCyc: (+)-epigallocatechin + 2 NADP+ <= delphinidin + 2 NADPH + 3 H+

Names: anthocyanidin reductase [(2S)-flavan-3-ol-forming]
EC numbers: 1.3.1.112 (anthocyanidin reductase [(2S)-flavan-3-ol-forming])
Source identifiers: MetaCyc RXN-17722
MetaNetX MNXR197519
